OR10AG1 (Homo sapiens): relations recorded in Comparative Toxicogenomics Database

OR10AG1 is affected by benzo[a]pyrene [PMID 22316170].